MIRLET7F1: innate immunity interactions
Curated in InnateDB. Organism: Homo sapiens.

MIRLET7F physically associates with the 3'UTR of IL13 (physical association; MIRLET7F1 RNA, IL13 DNA). split luciferase complementation, epithelial cell of lung, lung adenocarcinoma cell line, PMID 21616524
MIRLET7F physically associates with the 3'UTR of IL13 (physical association; MIRLET7F1 RNA, IL13 DNA). unspecified method, PMID 21616524